Caption: Pathway describing sclareol and carotenoid biosynthesis in yeast. Erg20p catalyzes the formation of C15 farnesyl pyrophosphate molecules (FPP) for isoprenoid and sterol biosynthesis. A variant (F96C) enzyme was previously engineered to catalyze geranylgeranyl pyrophosphate synthesis (GGPP). Fusion of ERG20 (F96C) to the Cistus creticus 8-hydroxy copalyl diphosphate synthase (CcCLS) generates 8-OH-CPP, which in turn is converted to sclareol either through spontaneous hydrolysis in the acidified culture medium or enzymatically by the Salvia sclarea sclareol synthase (SsSCLS). In carotenoid biosynthesis the inserted carotenogenic pathway cassette of X. dendrorhous expresses the the GGPP synthase (encoded by the crtE gene), the bifunctional enzyme phytoene synthase/lycopene cyclase (encoded by the crtYB gene) and phytoene desaturase (encoded by the crtI gene).
Paper: Iterative carotenogenic screens identify combinations of yeast gene deletions that enhance sclareol production. Fotini A Trikka, et al. Microb Cell Fact. 2015;14:60. PMC4413541, F1
Pathway figure: Pathway describing sclareol and carotenoid biosynthesis in yeast
